ATP-binding cassette sub-family A member 1 (gene ABCA1, UniProt O95477, HMDBP01618, locus 9q31.1); also called ABC-1, ATP-binding cassette 1, ATP-binding cassette transporter 1, Cholesterol efflux regulatory protein

Organism: Homo sapiens
EC: 7.6.2.1
Location: Membrane; Multi-pass membrane protein
General function: Involved in ATP binding
Specific function: cAMP-dependent and sulfonylurea-sensitive anion transporter. Key gatekeeper influencing intracellular cholesterol transport
Domains: ABC_tran (PF00005)

Associated metabolites
Cyclic AMP; Cholesterol; Glyburide (PMID 12426219, 14660039, 15039140, 15102890, 15905177); Probucol (PMID 15514211, 19075491, 20075420, 1868500, 19427182, 19458386)

Gene Ontology
Function: hydrolase activity, acting on acid anhydrides; hydrolase activity, acting on acid anhydrides, in phosphorus-containing anhydrides; pyrophosphatase activity; nucleoside-triphosphatase activity; atpase activity; binding; nucleotide binding; catalytic activity; hydrolase activity; nucleoside binding; purine nucleoside binding; adenyl nucleotide binding; adenyl ribonucleotide binding; atp binding

References
PMID 19159218, PMID 15164053, PMID 16959974, PMID 12966036, PMID 11279031, PMID 10884428, PMID 11352567, PMID 10092505, PMID 10431238, PMID 12196520, PMID 12032171, PMID 17205124, PMID 12763760, PMID 19556522, PMID 19258317, PMID 10533863, PMID 10431236, PMID 10431237, PMID 11086027, PMID 10706591, PMID 10938021, PMID 11257260, PMID 11257261, PMID 11476961, PMID 11476965, PMID 11238261, PMID 12204794, PMID 12009425, PMID 11785958, PMID 12407001, PMID 12111381, PMID 12111371, PMID 14576201, PMID 12709788, PMID 12624133, PMID 15262183, PMID 15019541, PMID 15158913, PMID 15520867, PMID 15297675, PMID 15790791, PMID 16226177, PMID 15722566